Curated chemical-gene interactions, Comparative Toxicogenomics Database
Organism: Bos taurus

The compound binds to protein:
- ALB (PMID 537126)

Compound: phloxine (MeSH C085059)
